MNXR131077: trans-1,2-dihydrobenzene-1,2-diol dehydrogenase

Reaction: methyl 2-hydroxypropionate (MNXM157886) + NADP(+) (MNXM5) = H(+) (MNXM1) + methyl pyruvate (MNXM61806) + NADPH (MNXM738702)
Mass and charge balanced.
Compounds:
- methyl 2-hydroxypropionate (MNXM157886; chebi:83221), C4H8O3, charge 0, SMILES COC(=O)C(C)O
- NADP(+) (MNXM5; chebi:58349), C21H25N7O17P3, charge -3, SMILES NC(=O)C1=CC=C[N+]([C@@H]2O[C@H](COP(=O)([O-])OP(=O)([O-])OC[C@H]3O[C@@H](N4C=NC5=C4N=CN=C5N)[C@H](OP(=O)([O-])[O-])[C@@H]3O)[C@@H](O)[C@H]2O)=C1
- H(+) (MNXM1; mnx:PROTON), H, charge 1, SMILES [H+]
- methyl pyruvate (MNXM61806; chebi:51850), C4H6O3, charge 0, SMILES COC(=O)C(C)=O
- NADPH (MNXM738702; chebi:57783), C21H26N7O17P3, charge -4, SMILES NC(=O)C1=CN([C@@H]2O[C@H](COP(=O)([O-])OP(=O)([O-])OC[C@H]3O[C@@H](N4C=NC5=C4N=CN=C5N)[C@H](OP(=O)([O-])[O-])[C@@H]3O)[C@@H](O)[C@H]2O)C=CC1
EC numbers: 1.3.1.20 (trans-1,2-dihydrobenzene-1,2-diol dehydrogenase)

The same reaction in each source database:
- SABIO-RK 12098: H+ + NADPH + Methyl pyruvate = NADP+ + Methyl lactate
